Possible Homo sapiens genes, matched automatically to the figure's text: EGFR, AREG, TGFA, SAV1, LATS1, LATS2

Caption: Schematic cartoons showing the proposed positive feedback loop in cervical cancer cells. Data in this study support the existence of an autocrine loop involving EGF-like ligands/EGFR pathway/Hippo pathway/EGF-like ligands in regulating the proliferation and motility of cervical cancer cells, which plays a critical role in cancer progression. Under normal conditions, low levels of EGF-like ligands such as TGF-α and AREG are not sufficient to activate EGFR. The inactive EGFR ensures the activation of Hippo signaling pathway, which in turn results in ubiquitination-dependent degradation of YAP protein. In cervical cancer tissues, especially the advanced-stage cancer tissues, the elevated nuclear YAP protein stimulates the expressions of TGF-α and AREG, which in turn activates the EGFR, leading to suppression of LATS1 and MOB1 phosphorylation. Dephosphorylation of LATS1 and MOB1 results in the dissociation of LATS1/2-MOB1 complex, leading to inactivation of the Hippo pathway and subsequent activation of the growth-promoting co-activator YAP. Activated YAP induces expression of growth factors such as TGF-α and AREG to drive cervical cancer growth. YAP-induced growth factors such as TGF-α and AREG complete the autocrine loop by activating EGFR and YAP to drive the proliferation of cancer cell and the production of growth-promoting factors in cervical cancer cells. HPV E6 protein maintains YAP protein level in the HPV-infected normal and cancerous cervical cells by preventing YAP from proteasome-dependent protein degradation. Schematic cartoons showing the clinical relevance of the proposed positive feedback loop in cervical cancer. Multidimensional cancer genomics data analysis indicates that very high frequency of alterations has been observed in genes involved in the Hippo/YAP/EGFR positive feedback loop in cervical cancer (we acknowledge The Cancer Genome Atlas (TCGA) Data Portal for the datasets and the cBioPortal for Cancer Genomics for the online analysis tools).
Paper: The Hippo/YAP pathway interacts with EGFR signaling and HPV oncoproteins to regulate cervical cancer progression. Chunbo He, et al. EMBO Mol Med. 2015 Nov;7(11):1426-1449. PMC4644376, Figure 12
Pathway figure: Hippo/YAP pathway interacts with EGFR signaling and HPV oncoproteins to regulate cervical cancer progression
